MNXR112373: R08882

Reaction: 3-(N-acetyl-N-hydroxy)aminopropylphosphonate (MNXM17830) = 2-Oxo-4-phosphonobutanoate (MNXM9882)
Not balanced or not checked.
Compounds:
- 3-(N-acetyl-N-hydroxy)aminopropylphosphonate (MNXM17830; chebi:229209), C5H11NO5P, charge -1, SMILES CC(=O)N(O)CCCP(=O)([O-])O
- 2-Oxo-4-phosphonobutanoate (MNXM9882; chebi:81397), C4H7O6P, charge 0, SMILES O=C(O)C(=O)CCP(=O)(O)O

The same reaction in each source database:
- KEGG R08882: 2-Oxo-4-phosphonobutanoate <=> FR 900098
- ModelSEED rxn15837 (R08882): 2-Oxo-4-phosphonobutanoate = FR 900098
